# BRCA1-HDAC1-HDAC2 complex

Organism: Homo sapiens

## Subunits
Breast cancer type 1 susceptibility protein (BRCA1, UniProt P38398), EC 6.3.2.-. E3 ubiquitin-protein ligase that specifically mediates the formation of 'Lys-6'-linked polyubiquitin chains and plays a central role in DNA repair by facilitating cellular responses to DNA damage. It is unclear whether it also mediates the formation of other types of polyubiquitin chains. The E3 ubiquitin-protein ligase activity is required for its tumor suppressor function. The BRCA1-BARD1 heterodimer coordinates a diverse range of cellular pathways such as DNA damage repair, ubiquitination and transcriptional regulation to maintain genomic stability. Regulates centrosomal microtubule nucleation. Required for normal cell cycle progression from G2 to mitosis. Required for appropriate cell cycle arrests after ionizing irradiation in both the S-phase and the G2 phase of the cell cycle. Involved in transcriptional regulation of P21 in response to DNA damage. Required for FANCD2 targeting to sites of DNA damage. May function as a transcriptional regulator. Inhibits lipid synthesis by binding to inactive phosphorylated ACACA and preventing its dephosphorylation. Contributes to homologous recombination repair (HRR) via its direct interaction with PALB2, fine-tunes recombinational repair partly through its modulatory role in the PALB2-dependent loading of BRCA2-RAD51 repair machinery at DNA breaks. Component of the BRCA1-RBBP8 complex which regulates CHEK1 activation and controls cell cycle G2/M checkpoints on DNA damage via BRCA1-mediated ubiquitination of RBBP8.
Histone deacetylase 1 (HDAC1, UniProt Q13547), EC 3.5.1.98. Responsible for the deacetylation of lysine residues on the N-terminal part of the core histones (H2A, H2B, H3 and H4). Histone deacetylation gives a tag for epigenetic repression and plays an important role in transcriptional regulation, cell cycle progression and developmental events. Histone deacetylases act via the formation of large multiprotein complexes. Deacetylates SP proteins, SP1 and SP3, and regulates their function. Component of the BRG1-RB1-HDAC1 complex, which negatively regulates the CREST-mediated transcription in resting neurons. Upon calcium stimulation, HDAC1 is released from the complex and CREBBP is recruited, which facilitates transcriptional activation. Deacetylates TSHZ3 and regulates its transcriptional repressor activity. Deacetylates 'Lys-310' in RELA and thereby inhibits the transcriptional activity of NF-kappa-B. Deacetylates NR1D2 and abrogates the effect of KAT5-mediated relieving of NR1D2 transcription repression activity. Component of a RCOR/GFI/KDM1A/HDAC complex that suppresses, via histone deacetylase (HDAC) recruitment, a number of genes implicated in multilineage blood cell development. Involved in CIART-mediated transcriptional repression of the circadian transcriptional activator: CLOCK-ARNTL/BMAL1 heterodimer. Required for the transcriptional repression of circadian target genes, such as PER1, mediated by the large PER complex or CRY1 through histone deacetylation.
Histone deacetylase 2 (HDAC2, UniProt Q92769), EC 3.5.1.98. Forms transcriptional repressor complexes by associating with MAD, SIN3, YY1 and N-COR. Interacts in the late S-phase of DNA-replication with DNMT1 in the other transcriptional repressor complex composed of DNMT1, DMAP1, PCNA, CAF1. Deacetylates TSHZ3 and regulates its transcriptional repressor activity